Uros (MGI:MGI:98917)
GO-CAM causal activity model. Organism: Mus musculus.

Annotated activities:
- Uros acts causally upstream of or within porphyrin-containing compound biosynthetic process [direct assay: PMID 7607680]
- Uros has uroporphyrinogen-III synthase activity [direct assay: PMID 7607680]
Other statements:
- Uros (located in mitochondrion (part of brain)) [high throughput direct assay: PMID 14651853]
- Uros (located in mitochondrion (part of liver)) [high throughput direct assay: PMID 14651853]
- Uros (located in mitochondrion (part of metanephros)) [high throughput direct assay: PMID 14651853]